Identification of microRNAs and their target genes related to the accumulation of anthocyanin in purple potato tubers ( Solanum tuberosum )
Identification of microRNAs and their target genes related to the accumulation of anthocyanin in purple potato tubers ( Solanum tuberosum ). Xiaojuan Wu, et al. Plant Direct. 2022 Jul;6(7):e418. PMC9289217, F14

Biosynthetic pathway of anthocyanin and related genes in purple potato ( Solanum tuberosum )
